# SHOC2
Organism: Homo sapiens
Identifier: Q9UQ13
Protein name: Leucine-rich repeat protein SHOC-2

Regulation collected from pathway and interaction resources:
1. RAF1 (RAF proto-oncogene serine/threonine-protein kinase) acts on SHOC2 [CancerCellMap, HINT, HPRD, InnateDB, KEGG, PhosphoPoint; PMID 10783161, 16301319]
2. CUL1+FBXW7+SKP1 complex inhibits SHOC2 [SIGNOR; PMID 30865892]
3. MAPK1 (Mitogen-activated protein kinase 1) inhibits SHOC2 [PhosphoSite, SIGNOR; PMID 30865892]
4. MAPK3 (Mitogen-activated protein kinase 3) inhibits SHOC2 [PhosphoSite, SIGNOR; PMID 30865892]
5. PRKCA (Protein kinase C alpha type) inhibits SHOC2 [PhosphoSite, SIGNOR; PMID 29383184]
6. PRKCD (Protein kinase C delta type) inhibits SHOC2 [PhosphoSite, SIGNOR; PMID 29383184]
7. AR (Androgen receptor) regulates transcription of SHOC2 [HTRIdb; PMID 20610535]
8. FOXP3 (Forkhead box protein P3) regulates transcription of SHOC2 [HTRIdb; PMID 20554955]
9. Phosphorylation at Thr71 by PRKCA [PhosphoSite, SIGNOR; PMID 29383184]; PRKCD [PhosphoSite, SIGNOR; PMID 29383184]
10. Phosphorylation at Ser297 by PRKCA [PhosphoSite, SIGNOR; PMID 29383184]; PRKCD [PhosphoSite, SIGNOR; PMID 29383184]
11. Phosphorylation at Thr507 by MAPK3 [PhosphoSite, SIGNOR; PMID 30865892]; MAPK1 [PhosphoSite, SIGNOR; PMID 30865892]
12. Binding partners, no direction known: ERBIN [HPRD, IntAct, SPIKE; PMID 16301319, 17145710]; UBE2I [Cui2007, Wang]

Intercellular roles and location: intracellular
SIGNOR pathways: Noonan syndrome
SignaLink pathways: Receptor tyrosine kinase